Reaction: Cob(I)alamin-HBI [side 1] = Cob(I)alamin-HBI [side 2]
Mass and charge balanced. Transport between compartments.

The same reaction in each source database:
- BiGG: Cob(I)alamin-HBI [model boundary] = Cob(I)alamin-HBI [extracellular]

Names: EX cbl1hbi LPAREN e RPAREN

Source identifiers: BiGG EX_cbl1hbi_e
MetaNetX MNXR142934
